Pathway figure: A quorum signaling pathway linking environmental sensing to morphogenesis and entry into stationary phase in S
Paper: Feedback control of morphogenesis in fungi by aromatic alcohols. Hao Chen, et al. Genes Dev. 2006 May 1;20(9):1150-1161. PMC1472474, F7

Caption: A quorum signaling pathway linking environmental sensing to morphogenesis and entry into stationary phase in S. cerevisiae. Aromatic alcohols are autosignaling molecules capable of stimulating morphogenesis in Saccharomyces by elevating the level of Flo11p through a Tpk2p-dependent mechanism. The production of aromatic alcohols is tightly controlled by environmental conditions. High ammonium represses their production by inhibiting the transcription of key genes in the biosynthesis pathway (such as ARO9 and ARO10), whereas low ammonium activates it. Cell density also controls the production of aromatic alcohols. High density stimulates the production by activating the expression of ARO9 and ARO10, whereas low cell density inhibits it. Moreover, the production of aromatic alcohols is under positive feedback control by tryptophol. Both the cell density-dependent and feedback regulation require transcription factor Aro80p. Aromatic alcohols also regulate the expression of many stationary-phase genes, suggesting a potential role in modulating the entry of Saccharomyces cells into stationary phase.
